MNXR186685: reaction in the MetaNetX namespace

Reaction: 2 H(+) + 1-18:2-2-16:1-monogalactosyldiacylglycerol + 2 Reduced-ferredoxins + O2 = 2 Oxidized-ferredoxins + (2S)-1-O-(7Z,10Z)-hexadecadienoyl-2-O-linoleoyl-3-O-beta-D-galactopyranosyl-sn-glycerol + 2 H2O
Mass and charge balanced.

The same reaction in each source database:
- ModelSEED rxn46095: O2 + 2 H+ + 1-(9Z,12Z-octadecadienoyl)-2-(7Z-hexadecenoyl)-3-O-beta-D-galactosyl-sn-glycerol + 2 Reduced-ferredoxins = 2 H2O + 1-(9Z,12Z-octadecadienoyl)-2-(7Z,10Z-hexadecadienoyl)-3-O-beta-D-galactosyl-sn-glycerol + 2 Oxidized-ferredoxins
